Reaction: (R)-pantolactone + NADP(+) = H(+) + 2-dehydropantolactone + NADPH
Mass and charge balanced.
Compounds:
- (R)-pantolactone (MNXM1966; chebi:16719), C6H10O3, charge 0, SMILES CC1(C)COC(=O)[C@@H]1O
- NADP(+) (MNXM5; chebi:58349), C21H25N7O17P3, charge -3, SMILES NC(=O)C1=CC=C[N+]([C@@H]2O[C@H](COP(=O)([O-])OP(=O)([O-])OC[C@H]3O[C@@H](N4C=NC5=C4N=CN=C5N)[C@H](OP(=O)([O-])[O-])[C@@H]3O)[C@@H](O)[C@H]2O)=C1
- H(+) (MNXM1; mnx:PROTON), H, charge 1, SMILES [H+]
- 2-dehydropantolactone (MNXM2064; chebi:18395), C6H8O3, charge 0, SMILES CC1(C)COC(=O)C1=O
- NADPH (MNXM738702; chebi:57783), C21H26N7O17P3, charge -4, SMILES NC(=O)C1=CN([C@@H]2O[C@H](COP(=O)([O-])OP(=O)([O-])OC[C@H]3O[C@@H](N4C=NC5=C4N=CN=C5N)[C@H](OP(=O)([O-])[O-])[C@@H]3O)[C@@H](O)[C@H]2O)C=CC1

The same reaction in each source database:
- KEGG: (R)-Pantolactone + NADP+ <=> Dihydro-4,4-dimethyl-2,3-furandione + NADPH + H+
- MetaCyc: (R)-pantolactone + NADP+ <= 2-dehydropantolactone + NADPH + H+
- Rhea: (R)-pantolactone + NADP(+) = 2-dehydropantolactone + NADPH + H(+)
- ModelSEED: NADP + (R)-Pantolactone = NADPH + H+ + 2-Dehydropantolactone

Names: (R)-pantolactone:NADP+ oxidoreductase; (R)-Pantoyl-lactone:NADP+ oxidoreductase (B-specific); (R)-pantolactone:NADP+ oxidoreductase (A-specific); 2-dehydropantolactone reductase (A-specific); 2-dehydropantoyl-lactone reductase (A-specific); 2-ketopantoyl lactone reductase; 2-oxopantoyl lactone reductase; R03155; ketopantoyl lactone reductase; 1.1.1.168-RXN.d; 2-dehydropantolactone reductase (Re-specific); 2-dehydropantolactone reductase (Si-specific); 2-dehydropantolactone reductase
EC numbers: 1.1.1.168 (2-dehydropantolactone reductase (Re-specific)); 1.1.1.214 (2-dehydropantolactone reductase (Si-specific)); 1.1.1.358 (2-dehydropantolactone reductase)
Source identifiers: KEGG R03155, MetaCyc 1.1.1.168-RXN, Rhea 18981, ModelSEED rxn02259, ModelSEED rxn16860
MetaNetX MNXR107989
